Enzyme: NME1 (NME/NM23 nucleoside diphosphate kinase 1)
Organism: Homo sapiens
Source: iPTMnet

Substrates (phosphorylation sites) (3):
- NME1 (NME/NM23 nucleoside diphosphate kinase 1): S120 (HPRD); S122 (HPRD); S125 (HPRD); S44 (HPRD); S145 (HPRD); S147 (HPRD); S150 (HPRD); S69 (HPRD); S44 (SIGNOR); PMID 19651622, 8810265, 8245015
- CNKSR1 (connector enhancer of kinase suppressor of Ras 1): S385 (HPRD); PMID 12105213
- KSR1 (kinase suppressor of ras 1): S406 (SIGNOR); PMID 12105213
